Compound: 4'-Hydroxy-5,6,7-trimethoxyflavanone
KEGG compound C15019
Also called: 2,3-Dihydro-2-(4-hydroxyphenyl)-5,6,7-trimethoxy-4H-1-benzopyran-4-one

Properties:
Formula: C18H18O6
Exact mass: 330.1103
Mol weight: 330.33

Classification:
Lipids > PK  Polyketides > PK12 Flavonoids > PK1214 Flavanones
Phytochemical compounds > Flavonoids > Flavonoids > Flavanones

Cross-references:
PubChem: 17396016
LIPIDMAPS: LMPK12140624
KNApSAcK: C00008277
NIKKAJI: J2.791.548E
